Organism: Shigella flexneri serotype 5b (strain 8401)

Sub-pathway: D-glyceraldehyde 3-phosphate and acetaldehyde from 2-deoxy-alpha-D-ribose 1-phosphate
Step 1 of 2: Phosphopentomutase, gene deoB (SFV_4417), UniProt Q0SX28, EC 5.4.2.7
  2-deoxy-alpha-D-ribose 1-phosphate = 2-deoxy-D-ribose 5-phosphate [RHEA:27658]
  alpha-D-ribose 1-phosphate = D-ribose 5-phosphate [RHEA:18793]
  Cofactors: Mn(2+)
  Location: Cytoplasm
  Evidence for the pathway: by sequence model
Step 2 of 2: Deoxyribose-phosphate aldolase, gene deoC (SFV_4415), UniProt Q0SX30, EC 4.1.2.4
  2-deoxy-D-ribose 5-phosphate = D-glyceraldehyde 3-phosphate + acetaldehyde [RHEA:12821]
  Location: Cytoplasm
  Evidence for the pathway: by sequence model

Pathway: 2-deoxy-D-ribose 1-phosphate degradation (carbohydrate degradation) in Shigella flexneri serotype 5b (strain 8401).
